UDP-N-acetyl-alpha-D-glucosamine biosynthesis in Nitrosomonas europaea (strain ATCC 19718 / CIP 103999 / KCTC 2705 / NBRC 14298)

Class: Nucleotide-sugar biosynthesis

Sub-pathway: N-acetyl-alpha-D-glucosamine 1-phosphate from alpha-D-glucosamine 6-phosphate (route II)
Step 2 of 2: Bifunctional protein GlmU, gene glmU (NE0208), UniProt Q82XP7, EC 2.7.7.23, 2.3.1.157
  alpha-D-glucosamine 1-phosphate + acetyl-CoA = N-acetyl-alpha-D-glucosamine 1-phosphate + CoA + H(+) [RHEA:13725]
  N-acetyl-alpha-D-glucosamine 1-phosphate + UTP + H(+) = UDP-N-acetyl-alpha-D-glucosamine + diphosphate [RHEA:13509]
  Cofactors: Mg(2+)
  Location: Cytoplasm
  Function: Catalyzes the last two sequential reactions in the de novo biosynthetic pathway for UDP-N-acetylglucosamine (UDP-GlcNAc). The C-terminal domain catalyzes the transfer of acetyl group from acetyl coenzyme A to glucosamine-1-phosphate (GlcN-1-P) to produce N-acetylglucosamine-1-phosphate (GlcNAc-1-P), which is converted into UDP-GlcNAc by the transfer of uridine 5-monophosphate (from uridine 5-triphosphate), a reaction catalyzed by the N-terminal domain.
  Evidence for the pathway: by sequence model

Sub-pathway: UDP-N-acetyl-alpha-D-glucosamine from N-acetyl-alpha-D-glucosamine 1-phosphate
Step 1 of 1: Bifunctional protein GlmU, gene glmU (NE0208), UniProt Q82XP7, EC 2.7.7.23, 2.3.1.157
  alpha-D-glucosamine 1-phosphate + acetyl-CoA = N-acetyl-alpha-D-glucosamine 1-phosphate + CoA + H(+) [RHEA:13725]
  N-acetyl-alpha-D-glucosamine 1-phosphate + UTP + H(+) = UDP-N-acetyl-alpha-D-glucosamine + diphosphate [RHEA:13509]
  Cofactors: Mg(2+)
  Location: Cytoplasm
  Evidence for the pathway: by sequence model
